L-serine biosynthesis in Buchnera aphidicola subsp. Schizaphis graminum (strain Sg)

Class: Amino-acid biosynthesis

Sub-pathway: L-serine from 3-phospho-D-glycerate
Step 2 of 3: Phosphoserine aminotransferase, gene serC (BUsg_302), UniProt P81435, EC 2.6.1.52
  O-phospho-L-serine + 2-oxoglutarate = 3-phosphooxypyruvate + L-glutamate [RHEA:14329]
  4-(phosphooxy)-L-threonine + 2-oxoglutarate = (R)-3-hydroxy-2-oxo-4-phosphooxybutanoate + L-glutamate [RHEA:16573]
  Cofactors: pyridoxal 5'-phosphate
  Location: Cytoplasm
  Evidence for the pathway: by sequence model
